Organism: Homo sapiens
Source: CORUM
Purification: anti bait coimmunoprecipitation
Reference: PMID 11751867

Subunits (4):
- LDB1 (LIM domain binding 1): LIM domain-binding protein 1
- BRCA1 (BRCA1 DNA repair associated): Breast cancer type 1 susceptibility protein
- LMO4 (LIM domain only 4): LIM domain transcription factor LMO4
- RBBP8 (RB binding protein 8, endonuclease): DNA endonuclease RBBP8

Complex: LMO4-BRCA1-CTIP-LDB1 complex
Functions: DNA binding; nucleus; regulation of DNA-templated transcription; regulation of RNA biosynthetic process
Disease: BRCA1 is involved in breast cancer.
